MET: innate immunity interactions
Curated in InnateDB. Organism: Homo sapiens.

- CTTN physically associates with MET (physical association). coimmunoprecipitation, epithelial cell, carcinoma cell line, PMID 11439336